Kinetic measurements of one enzymatic reaction
Bacillus subtilis: bacterial leucyl aminopeptidase (EC 3.4.11.10).
  forward direction; recombinant; pH 8, 30 °C; concentration(L-Valine-p-nitroanilide) 0.0005 to 0.014 M, kcat 0.43 s^-1, kcat/Km(L-Valine-p-nitroanilide) 23 M^-1 s^-1, Km(L-Valine-p-nitroanilide) 0.019 M
Streptomyces griseus: aminopeptidase S (EC 3.4.11.24).
  forward direction; rate law Michaelis-Menten; pH 8, 30 °C; concentration(Ca2+) 0.001 M, concentration(Mn2+) 3 mol/mol, concentration(L-Valine-p-nitroanilide) 5e-05 to 0.0025 M, concentration(unknown compound) 1e-06 M, kcat 0.039 ± 0.002 s^-1, kcat/Km(L-Valine-p-nitroanilide) 196 ± 9 M^-1 s^-1, Km(L-Valine-p-nitroanilide) 0.0002 ± 2e-05 M
Streptomyces griseus: aminopeptidase S (EC 3.4.11.24), SGR_5809 (P80561). Source: Specificity of Streptomyces griseus aminopeptidase and modulation of activity by divalent metal ion binding and substitution (PMID 8444149).
  forward direction; activated by Ca2+; cofactor Zn2+; rate law Michaelis-Menten; pH 8, 30 °C; kcat 0.191 ± 0.003 s^-1, concentration(L-Valine-p-nitroanilide) 5e-05 to 0.005 M, kcat/Km(L-Valine-p-nitroanilide) 363 ± 15 M^-1 s^-1, concentration(unknown compound) 3.1e-07 M, Km(L-Valine-p-nitroanilide) 0.00053 ± 2.8e-05 M, concentration(Zn2+) 2.08 ± 0.09 g/mol, concentration(Ca2+) 0.001 M
  forward direction; activated by Ca2+; cofactor Zn2+; rate law Michaelis-Menten; pH 8, 30 °C; Km(L-Valine-p-nitroanilide) 0.000477 ± 2.1e-05 M, concentration(unknown compound) 2.6e-07 M, concentration(Zn2+) 1.9 mol/mol, kcat 0.177 ± 0.001 s^-1, kcat/Km(L-Valine-p-nitroanilide) 373 ± 16 M^-1 s^-1, concentration(L-Valine-p-nitroanilide) 5e-05 to 0.005 M, concentration(Ca2+) 0.001 M
  forward direction; activated by Ca2+; cofactor Co2+; rate law Michaelis-Menten; pH 8, 30 °C; kcat/Km(L-Valine-p-nitroanilide) 6881 ± 386 M^-1 s^-1, kcat 0.128 ± 0.008 s^-1, concentration(Co2+) 4 mol/mol, Km(L-Valine-p-nitroanilide) 1.9e-05 ± 1e-06 M, concentration(unknown compound) 2.4e-07 M, concentration(L-Valine-p-nitroanilide) 5e-06 to 0.0004 M, concentration(Ca2+) 0.001 M

Reaction: H2O + L-Valine-p-nitroanilide <-> L-Valine + 4-Nitroaniline (SABIO-RK)